# PTPRD
Organism: Homo sapiens
Identifier: P23468
Protein name: Receptor-type tyrosine-protein phosphatase delta

Regulation collected from pathway and interaction resources:
LRFN5 (Leucine-rich repeat and fibronectin type-III domain-containing protein 5) activates PTPRD [CellChatDB, CellPhoneDB, HINT, ICELLNET, SIGNOR, Wojtowicz2020; PMID 23916315, 29674953, 29348579, 32822567, 27225731]
SLITRK1 (SLIT and NTRK-like protein 1) acts on PTPRD [CellChatDB, CellPhoneDB, Cellinker, HINT, connectomeDB2020; PMID 30648269, 30822649, 32589946, 25394468, 23345436]
SLITRK2 (SLIT and NTRK-like protein 2) acts on PTPRD [CellChatDB, CellPhoneDB, connectomeDB2020; PMID 30648269, 30822649, 23345436, 25989451]
SLITRK3 (SLIT and NTRK-like protein 3) acts on PTPRD [CellChatDB, CellPhoneDB, KEGG, connectomeDB2020; PMID 30648269, 30822649, 22286174, 23345436]
LRFN4 (Leucine-rich repeat and fibronectin type-III domain-containing protein 4) acts on PTPRD [CellChatDB, CellPhoneDB, ICELLNET, Wojtowicz2020; PMID 23916315, 29674953, 32822567]
LRRC4B (Leucine-rich repeat-containing protein 4B) acts on PTPRD [CellChatDB, CellPhoneDB, connectomeDB2020; PMID 23916315, 29674953, 23345436]
IL1RAPL1 (Interleukin-1 receptor accessory protein-like 1) acts on PTPRD [CellPhoneDB, HINT, Wojtowicz2020, connectomeDB2020; PMID 29081732, 23345436]
BMP5 (Bone morphogenetic protein 5) acts on PTPRD [Cellinker; PMID 32589946]
CEACAM3 (Cell adhesion molecule CEACAM3) acts on PTPRD [Cellinker; PMID 32589946]
CNMD (Leukocyte cell-derived chemotaxin 1) acts on PTPRD [Cellinker; PMID 32589946]
FGFR4 (Fibroblast growth factor receptor 4) acts on PTPRD [Cellinker, Wojtowicz2020; PMID 32822567]
IL1RAP (Interleukin-1 receptor accessory protein) acts on PTPRD [CellPhoneDB, ICELLNET, Wojtowicz2020; PMID 32822567]
LRFN1 (Leucine-rich repeat and fibronectin type III domain-containing protein 1) acts on PTPRD [ICELLNET, Wojtowicz2020; PMID 32822567]
LRFN2 (Leucine-rich repeat and fibronectin type-III domain-containing protein 2) acts on PTPRD [ICELLNET; PMID 32822567]
LRFN3 (Leucine-rich repeat and fibronectin type-III domain-containing protein 3) acts on PTPRD [ICELLNET; PMID 32822567]
NTRK3 (NT-3 growth factor receptor) acts on PTPRD [connectomeDB2020; PMID 23345436]
OMG (Oligodendrocyte-myelin glycoprotein) acts on PTPRD [ICELLNET; PMID 36178190]
SLITRK5 (SLIT and NTRK-like protein 5) acts on PTPRD [connectomeDB2020; PMID 26004511]
TGFA (Protransforming growth factor alpha) acts on PTPRD [Cellinker; PMID 32589946]
Signalling regulators without a cited paper, each acts on PTPRD: MATN1 [EMBRACE, Fantom5, STRING, iTALK]; NLGN3 [CellPhoneDB]
AR (Androgen receptor) regulates transcription of PTPRD [HTRIdb; PMID 20610535]
FOXP3 (Forkhead box protein P3) regulates transcription of PTPRD [HTRIdb; PMID 20554955]
hsa-miR-141-3p targets the mRNA of PTPRD [miRecords; PMID 20005803]
hsa-miR-200a-3p targets the mRNA of PTPRD [miRecords; PMID 20005803]
hsa-miR-200b-3p targets the mRNA of PTPRD [miRecords; PMID 20005803]
hsa-miR-429 targets the mRNA of PTPRD [miRecords; PMID 20005803]
Small molecules without a cited paper, each acts on PTPRD: 6918289 [CancerDrugsDB]
Binding partners, no direction known: MTSS1 [DIP, HPRD, Lit-BM-17; PMID 12570871]; PPFIA1 [HINT, HPRD, Lit-BM-17, SPIKE; PMID 8524829, 9624153, 16713569]; PTPRS [HPRD, Lit-BM-17; PMID 9566880]

Intercellular roles and location: adhesion, cell adhesion, cell surface, extracellular, intracellular, plasma membrane, plasma membrane transmembrane, receptor, transmembrane